4-Chloro-2-methylphenol (cpd02134) in ModelSEED biochemistry

formula C7H7ClO, charge 0, mass 142.0; SMILES Cc1cc(Cl)ccc1O; InChIKey RHPUJHQBPORFGV-UHFFFAOYSA-N

Synonyms: 2-methyl-4-chlorophenol; 4-Chloro-2-cresol; 4-Chloro-o-cresol; p-Chloro-o-cresol

KEGG C03359; MetaCyc CPD-10615; ChEBI 1800

Formed in:
- O2 + 2-Oxoglutarate + MCPA => CO2 + Succinate + Glyoxalate + 4-Chloro-2-methylphenol (rxn25896, EC 1.14.11.-)
- O2 + 2-Oxoglutarate + (S)-2-(4-Chloro-2-methylphenoxy)propanoate => CO2 + Pyruvate + Succinate + 4-Chloro-2-methylphenol (rxn40303, EC 1.14.11.43)
- O2 + 2-Oxoglutarate + Mecoprop-P => CO2 + Pyruvate + Succinate + 4-Chloro-2-methylphenol (rxn40310, EC 1.14.11.44)
Consumed in:
- NADPH + O2 + H+ + 4-Chloro-2-methylphenol => H2O + NADP + 5-Chloro-3-methylcatechol (rxn25897, EC 1.14.13.20)